Relations of Homo sapiens SNX22 in Comparative Toxicogenomics Database, through Pathway Commons
This database curates links between chemicals and genes. Its gene-to-gene pairs are inferred by rule, often only because both genes are linked to the same chemical, so the cited papers may not show a direct effect.

SNX22 is affected by 5-aza-2'-deoxycytidine [PMID 21095227]; CGP 52608 [PMID 28238834]; N(alpha)-methyl-L-tryptophan [PMID 31054353]; all-trans-retinoic acid [PMID 23724009]; butanal [PMID 26079696]; cisplatin [PMID 27392435]; perfluorooctanoic acid [PMID 36326898]; propanal [PMID 26079696]; sodium arsenite [PMID 29361514, 34032870]; sunitinib [PMID 31533062]; urethane [PMID 28818685]; valproic acid [PMID 25979313].
SNX22 is in a complex with RORA.